MNXR123434: RXN1A0-6310.c

Reaction: 2 H(+) + 4-(3'-acetyl-5'-hydroxy-4'-oxo-1',4'-dihydronapthalen-2'-yl)-3-oxobutanoate + NADPH = NADP(+) + (S)-Chiral alcohol
Mass and charge balanced.
EC numbers: 1.1.1; 1.1.1.-

The same reaction in each source database:
- MetaCyc RXN1A0-6310: 4-(3'-acetyl-5'-hydroxy-4'-oxo-1',4'-dihydronapthalen-2'-yl)-3-oxobutanoate + NADPH + H+ => (S)-4-(3'-acetyl-5'-hydroxy-4'-oxo-1',4'-dihydronapthalen-2'-yl)-3-hydroxybutanoate + NADP+
- ModelSEED rxn26494 (RXN1A0-6310.c): NADPH + H+ + 4-(3'-acetyl-5'-hydroxy-4'-oxo-1',4'-dihydronapthalen-2'-yl)-3-oxobutanoate = NADP + (S)-Chiral alcohol
